TEX101: pathway-derived functional interactions
Reactome functional interaction network. Organism: Homo sapiens.

TEX101 is acted on by [catalysis] GPLD1.